Organosulfur degradation in Rattus norvegicus (Rat)

Class: Organosulfur degradation

Member: Methanethiol oxidase, gene Selenbp1, UniProt Q8VIF7, EC 1.8.3.4
  methanethiol + O2 + H2O = hydrogen sulfide + formaldehyde + H2O2 + H(+) [RHEA:11812]
  Location: Nucleus. Cytoplasm, cytosol. Membrane; Peripheral membrane protein
  Evidence for the pathway: by similarity
